EC 1.1.1.442: 20beta-hydroxysteroid dehydrogenase

Other names: 20beta-HSDH
Class: Oxidoreductases (EC 1.-.-.-) > Acting on the CH-OH group of donors (EC 1.1.-.-) > With NAD(+) or NADP(+) as acceptor (EC 1.1.1.-)
Reaction catalysed:
- 20beta-dihydrocortisol + NAD(+) = cortisol + NADH + H(+)
Rhea reactions: 20beta-dihydrocortisol + NAD(+) = cortisol + NADH + H(+) (RHEA:86103)
Comments:
- The enzyme, characterized from several gut bacteria, is specific for NADH and is much more active in the reductive direction.
- cf. the eukaryotic enzyme EC 1.1.1.53.
Pathways recorded on its proteins:
- Steroid metabolism (2)

Swiss-Prot proteins (2 in 2 organisms):
- Agathobaculum desmolans (strain ATCC 43058 / JCM 6566 / CCUG 27818) (Eubacterium desmolans): desE (P0DY77)
- Bifidobacterium adolescentis (strain L2-32): desE (A7A7R9)
